Candidate Homo sapiens genes, from OCR of the figure and alias matching: MLC1, F11R, TJP2, RAP2C, RHOA

Caption: JAM‐A Barrier Promoting Signaling Pathway and Perturbations Induced by Ethanol. JAM‐A associates directly with ZO‐2, which forms a complex with Afadin and the guanine‐nucleotide exchange factor PDZ‐GEF1. This complex activates Rap2c by promoting GTP binding. Active Rap2c inhibits RhoA‐mediated activation of MLCK and downstream MLC phosphorylation which promotes barrier function. Ethanol exposure disrupts upstream targets, disinhibiting RhoA, and resulting in enhanced MLC phosphorylation. Contraction of the apical actomyosin ring follows, leading to an expanded paracellular space and increased solute flux. Perturbations induced by ethanol depicted as red lightning bolts. Arrows indicate activation, whereas bar‐headed lines indicate inhibition.
Paper: Dysregulation of junctional adhesion molecule‐A contributes to ethanol‐induced barrier disruption in intestinal epithelial cell monolayers. Daniel M. Chopyk, et al. Physiol Rep. 2017 Dec;5(23):e13541. PMC5727288, F10
Pathway figure: JAM‐A Barrier Promoting Signaling Pathway and Perturbations Induced by Ethanol
